PPFIBP2: pathway-derived functional interactions
Reactome functional interaction network. Organism: Homo sapiens.

- PPFIBP2 is functionally linked, without direction, to [same complex, shared input] PTPRD, PTPRF, PTPRS.